FERM domain-containing protein 8
KEGG ortholog K23972
Symbol: FRMD8

[Pathways]
- TNF signaling pathway (map04668)

[Genes in model organisms]
- Homo sapiens (human): FRMD8
- Mus musculus (house mouse): Frmd8
- Drosophila melanogaster (fruit fly): Bili
- Caenorhabditis elegans (nematode): frm-10
- Rattus norvegicus (rat): Frmd8
- Danio rerio (zebrafish): frmd8

[References]
- Oikonomidi I et al. iTAP, a novel iRhom interactor, controls TNF secretion by policing the stability of iRhom/TACE. Elife 7:e35032 (2018) doi:10.7554/eLife.35032
